Caption: Origins and heterogeneity of CAFs in the TME. A. Schematic representation of CAF origins. CAFs can originate from diverse cell populations through different mechanisms. Local sources of CAFs include activated tissue resident fibroblasts, trans-differentiated endothelial cells resulting from EndMT, and de-differentiated pericytes, adipocytes, or stellate cells. Beyond those local sources, more distant ones can be involved in CAFs recruitment/differentiation in the TME, especially MSCs; B. schematic representation of CAF subsets. Distinct subpopulations of CAFs have been described with the TME. The combined analysis of six CAF markers (FAP, CD29, αSMA, FSP1, PDGFRβ, and CAV1) in breast and ovarian cancer leads to the identification of CAF-S1 to CAF-S4 subtypes. CAF-S1 displays an immune-suppressive function, CAF-S4 promotes invasion and metastasis formation and CAF-S2/-S3 resembles normal fibroblasts. More recently, single-cell RNA sequencing allowed the description of two different subsets of the CAF-S1 population, referred to as myCAF and iCAF. Within these two populations, IL-iCAF (IL-signaling), IFNγ/ap-iCAF (IFNγ-related/antigen presenting pathway), detox-iCAF (detoxification pathway), ECM-myCAF (ECM proteins), TGFβ-myCAF (TGFβ-dependent pathway), wound-myCAF (wound-healing signaling), IFNα/β-myCAF (IFNα/β-related pathway) and acto-myCAF (acto-myosin signaling) have been identifiedNote. Adapted from “Alteration of the antitumor immune response by cancer-associated fibroblasts,” by Ziani L, Chouaib S, Thiery J. Front Immunol. 2018;9:414 (https://doi.org/10.3389/fimmu.2018.00414). © 2018 Ziani, Chouaib and Thiery.
Paper: Modulation of the antitumor immune response by cancer-associated fibroblasts: mechanisms and targeting strategies to hamper their immunosuppressive functions. Jerome Thiery. Explor Target Antitumor Ther. 2022;3(5):598-629. PMC9630350, F1
Pathway figure: The antitumor immune response by cancer-associated fibroblasts: mechanisms and targeting strategies to hamper their immunosuppressive functions
